Curated chemical-gene interactions, Comparative Toxicogenomics Database
Organism: Rattus norvegicus

The compound results in increased expression of mRNA:
- Apobec2, Chia, Chrna4, Cplx3, Dhx58, Dspp, Elavl2, Eno3, Fam184a, Hrh1, Isg15, Kcnc2, Kcnk9, Myo16, Ncam2, Olr1, Prb1, Repin1, Rnf213, Slc6a3, Stra6, Ythdf1, Zic3, Zfp668 (PMID 26115784)

The compound results in decreased expression of mRNA:
- Akt1s1, Arhgef7, Asb12, Calml3, Hhatl, Hjv, Irf2, Ky, Mx2, Mybpc1, Ncam2, Prl8a4, Shisal2b, Slc1a2, Smr3b (PMID 26115784)

Interactions in context:
- [Carbon Tetrachloride co-treated with the compound co-treated with Ethanol] results in increased expression of ACTA2 protein (PMID 17223571)
- Verapamil inhibits the reaction [[Carbon Tetrachloride co-treated with the compound co-treated with Ethanol] results in increased expression of ACTA2 protein] (PMID 17223571)
- [the compound co-treated with Cholesterol] results in increased expression of ALB protein (PMID 26606054)
- [Dietary Sucrose co-treated with the compound] results in decreased expression of ARG2 mRNA (PMID 32581811)
- [Dietary Sucrose co-treated with the compound] results in increased expression of CYP2E1 mRNA (PMID 32581811)
- nuciferine inhibits the reaction [[Dietary Sucrose co-treated with the compound] results in increased expression of CYP2E1 mRNA] (PMID 32581811)
- [Dietary Sucrose co-treated with the compound] results in increased expression of CYP3A4 mRNA (PMID 32581811)
- nuciferine inhibits the reaction [[Dietary Sucrose co-treated with the compound] results in increased expression of CYP3A4 mRNA] (PMID 32581811)
- [Dietary Sucrose co-treated with the compound] results in increased expression of FADS2 mRNA (PMID 32581811)
- nuciferine inhibits the reaction [[Dietary Sucrose co-treated with the compound] results in increased expression of FADS2 mRNA] (PMID 32581811)
- [Dietary Sucrose co-treated with the compound] results in increased activity of GPX1 protein (PMID 32581811)
- nuciferine inhibits the reaction [[Dietary Sucrose co-treated with the compound] results in increased activity of GPX1 protein] (PMID 32581811)
- [Dietary Sucrose co-treated with the compound] results in increased expression of IL1B mRNA (PMID 32581811)
- [Dietary Sucrose co-treated with the compound] results in increased secretion of IL1B protein (PMID 32581811)
- nuciferine inhibits the reaction [[Dietary Sucrose co-treated with the compound] results in increased expression of IL1B mRNA] (PMID 32581811)
- nuciferine inhibits the reaction [[Dietary Sucrose co-treated with the compound] results in increased secretion of IL1B protein] (PMID 32581811)
- [Dietary Sucrose co-treated with the compound] results in increased expression of IL6 mRNA (PMID 32581811)
- [Dietary Sucrose co-treated with the compound] results in increased secretion of IL6 protein (PMID 32581811)
- nuciferine inhibits the reaction [[Dietary Sucrose co-treated with the compound] results in increased expression of IL6 mRNA] (PMID 32581811)
- nuciferine inhibits the reaction [[Dietary Sucrose co-treated with the compound] results in increased secretion of IL6 protein] (PMID 32581811)
- [Dietary Sucrose co-treated with the compound] results in decreased expression of LCAT mRNA (PMID 32581811)
- nuciferine inhibits the reaction [[Dietary Sucrose co-treated with the compound] results in decreased expression of LCAT mRNA] (PMID 32581811)
- [Dietary Sucrose co-treated with the compound] results in decreased expression of PEMT mRNA (PMID 32581811)
- nuciferine inhibits the reaction [[Dietary Sucrose co-treated with the compound] results in decreased expression of PEMT mRNA] (PMID 32581811)
- [Dietary Sucrose co-treated with the compound] results in increased expression of PLA2G2A mRNA (PMID 32581811)
- nuciferine inhibits the reaction [[Dietary Sucrose co-treated with the compound] results in increased expression of PLA2G2A mRNA] (PMID 32581811)
- [Dietary Sucrose co-treated with the compound] results in increased expression of PTDSS1 mRNA (PMID 32581811)
- [Dietary Sucrose co-treated with the compound] results in increased expression of PTDSS2 mRNA (PMID 32581811)
- nuciferine inhibits the reaction [[Dietary Sucrose co-treated with the compound] results in increased expression of PTDSS2 mRNA] (PMID 32581811)
- [Carbon Tetrachloride co-treated with the compound co-treated with Ethanol] results in increased expression of TGFB1 protein (PMID 17223571)
- Verapamil inhibits the reaction [[Carbon Tetrachloride co-treated with the compound co-treated with Ethanol] results in increased expression of TGFB1 protein] (PMID 17223571)
- [Dietary Sucrose co-treated with the compound] results in increased expression of TNF mRNA (PMID 32581811)
- [Dietary Sucrose co-treated with the compound] results in increased secretion of TNF protein (PMID 32581811)
- nuciferine inhibits the reaction [[Dietary Sucrose co-treated with the compound] results in increased expression of TNF mRNA] (PMID 32581811)
- nuciferine inhibits the reaction [[Dietary Sucrose co-treated with the compound] results in increased secretion of TNF protein] (PMID 32581811)

Effects on cell and tissue processes:
- [[Dietary Sucrose co-treated with the compound] affects alpha-linolenic acid metabolic process] which results in decreased abundance of alpha-Linolenic Acid, in Serum (PMID 32581811)
- nuciferine inhibits the reaction [[[Dietary Sucrose co-treated with the compound] affects alpha-linolenic acid metabolic process] which results in decreased abundance of alpha-Linolenic Acid], in Serum (PMID 32581811)
- [[Dietary Sucrose co-treated with the compound] affects arginine metabolic process] which results in increased abundance of Arginine, in Serum (PMID 32581811)
- [[Dietary Sucrose co-treated with the compound] affects glycerophospholipid metabolic process] which results in decreased abundance of Phosphatidylcholines, in Serum (PMID 32581811)
- [[Dietary Sucrose co-treated with the compound] affects glycerophospholipid metabolic process] which results in increased abundance of glycerophosphoethanolamine, in Serum (PMID 32581811)
- [[Dietary Sucrose co-treated with the compound] affects glycerophospholipid metabolic process] which results in increased abundance of phosphatidylethanolamine, in Serum (PMID 32581811)
- nuciferine inhibits the reaction [[[Dietary Sucrose co-treated with the compound] affects glycerophospholipid metabolic process] which results in decreased abundance of Phosphatidylcholines], in Serum (PMID 32581811)
- [[Dietary Sucrose co-treated with the compound] affects linoleic acid metabolic process] which results in decreased abundance of 8,11,14-Eicosatrienoic Acid, in Serum (PMID 32581811)
- [[Dietary Sucrose co-treated with the compound] affects linoleic acid metabolic process] which results in decreased abundance of 9,11-linoleic acid, in Serum (PMID 32581811)
- nuciferine inhibits the reaction [[[Dietary Sucrose co-treated with the compound] affects linoleic acid metabolic process] which results in decreased abundance of 8,11,14-Eicosatrienoic Acid], in Serum (PMID 32581811)
- nuciferine inhibits the reaction [[[Dietary Sucrose co-treated with the compound] affects linoleic acid metabolic process] which results in decreased abundance of 9,11-linoleic acid], in Serum (PMID 32581811)
- [[Dietary Sucrose co-treated with the compound] affects metabolic process] which results in decreased abundance of Eicosapentaenoic Acid, in Serum (PMID 32581811)
- [[Dietary Sucrose co-treated with the compound] affects metabolic process] which results in increased abundance of 12-Hydroxy-5,8,10,14-eicosatetraenoic Acid, in Serum (PMID 32581811)
- [[Dietary Sucrose co-treated with the compound] affects metabolic process] which results in increased abundance of 2-hydroxycinnamic acid, in Serum (PMID 32581811)
- [[Dietary Sucrose co-treated with the compound] affects metabolic process] which results in increased abundance of alpha-nicotyrine, in Serum (PMID 32581811)
- [[Dietary Sucrose co-treated with the compound] affects metabolic process] which results in increased abundance of cinnamic acid, in Serum (PMID 32581811)
- [[Dietary Sucrose co-treated with the compound] affects metabolic process] which results in increased abundance of Isoleucine, in Serum (PMID 32581811)
- [[Dietary Sucrose co-treated with the compound] affects metabolic process] which results in increased abundance of lacto-N-neotetraose, in Serum (PMID 32581811)
- [[Dietary Sucrose co-treated with the compound] affects metabolic process] which results in increased abundance of Leucine, in Serum (PMID 32581811)
- [[Dietary Sucrose co-treated with the compound] affects metabolic process] which results in increased abundance of Tryptophan, in Serum (PMID 32581811)
- [[Dietary Sucrose co-treated with the compound] affects metabolic process] which results in increased abundance of Valine, in Serum (PMID 32581811)
- nuciferine inhibits the reaction [[[Dietary Sucrose co-treated with the compound] affects metabolic process] which results in decreased abundance of Eicosapentaenoic Acid], in Serum (PMID 32581811)
- nuciferine inhibits the reaction [[[Dietary Sucrose co-treated with the compound] affects metabolic process] which results in increased abundance of 12-Hydroxy-5,8,10,14-eicosatetraenoic Acid], in Serum (PMID 32581811)
- nuciferine inhibits the reaction [[[Dietary Sucrose co-treated with the compound] affects metabolic process] which results in increased abundance of 2-hydroxycinnamic acid], in Serum (PMID 32581811)
- nuciferine inhibits the reaction [[[Dietary Sucrose co-treated with the compound] affects metabolic process] which results in increased abundance of alpha-nicotyrine], in Serum (PMID 32581811)
- nuciferine inhibits the reaction [[[Dietary Sucrose co-treated with the compound] affects metabolic process] which results in increased abundance of cinnamic acid], in Serum (PMID 32581811)
- nuciferine inhibits the reaction [[[Dietary Sucrose co-treated with the compound] affects metabolic process] which results in increased abundance of Isoleucine], in Serum (PMID 32581811)
- nuciferine inhibits the reaction [[[Dietary Sucrose co-treated with the compound] affects metabolic process] which results in increased abundance of lacto-N-neotetraose], in Serum (PMID 32581811)
- nuciferine inhibits the reaction [[[Dietary Sucrose co-treated with the compound] affects metabolic process] which results in increased abundance of Leucine], in Serum (PMID 32581811)
- nuciferine inhibits the reaction [[[Dietary Sucrose co-treated with the compound] affects metabolic process] which results in increased abundance of Tryptophan], in Serum (PMID 32581811)
- nuciferine inhibits the reaction [[[Dietary Sucrose co-treated with the compound] affects metabolic process] which results in increased abundance of Valine], in Serum (PMID 32581811)
- [Dietary Sucrose co-treated with the compound] results in increased positive regulation of glutathione peroxidase activity, in Liver (PMID 32581811)
- nuciferine inhibits the reaction [[Dietary Sucrose co-treated with the compound] results in increased positive regulation of glutathione peroxidase activity], in Liver (PMID 32581811)
- [Dietary Sucrose co-treated with the compound] results in increased positive regulation of superoxide dismutase activity, in Liver (PMID 32581811)
- nuciferine inhibits the reaction [[Dietary Sucrose co-treated with the compound] results in increased positive regulation of superoxide dismutase activity], in Liver (PMID 32581811)
- [[Dietary Sucrose co-treated with the compound] affects proline metabolic process] which results in increased abundance of Proline, in Serum (PMID 32581811)
- nuciferine inhibits the reaction [[[Dietary Sucrose co-treated with the compound] affects proline metabolic process] which results in increased abundance of Proline], in Serum (PMID 32581811)
- the compound affects regulation of fatty acid metabolic process, in Mammary Glands, Animal (PMID 26115784)
- [the compound affects regulation of fatty acid metabolic process] which affects the abundance of alpha-Linolenic Acid, in Mammary Glands, Animal (PMID 26115784)
- [the compound affects regulation of fatty acid metabolic process] which affects the abundance of Docosahexaenoic Acids, in Mammary Glands, Animal (PMID 26115784)
- [the compound affects regulation of fatty acid metabolic process] which affects the abundance of Eicosapentaenoic Acid, in Mammary Glands, Animal (PMID 26115784)
- [the compound affects regulation of fatty acid metabolic process] which affects the abundance of lignoceric acid, in Mammary Glands, Animal (PMID 26115784)
- [the compound affects regulation of fatty acid metabolic process] which affects the abundance of pentadecanoic acid, in Mammary Glands, Animal (PMID 26115784)
- [the compound affects regulation of fatty acid metabolic process] which results in decreased abundance of behenic acid, in Mammary Glands, Animal (PMID 26115784)
- [the compound affects regulation of fatty acid metabolic process] which results in decreased abundance of heneicosanoic acid, in Mammary Glands, Animal (PMID 26115784)
- [the compound affects regulation of fatty acid metabolic process] which results in decreased abundance of lauric acid, in Mammary Glands, Animal (PMID 26115784)
- [the compound affects regulation of fatty acid metabolic process] which results in decreased abundance of Myristic Acid, in Mammary Glands, Animal (PMID 26115784)
- [the compound affects regulation of fatty acid metabolic process] which results in increased abundance of 10,12-octadecadienoic acid, in Mammary Glands, Animal (PMID 26115784)
- [the compound affects regulation of fatty acid metabolic process] which results in increased abundance of 13-octadecenoic acid, in Mammary Glands, Animal (PMID 26115784)
- [the compound affects regulation of fatty acid metabolic process] which results in increased abundance of 8,11,14-Eicosatrienoic Acid, in Mammary Glands, Animal (PMID 26115784)
- [the compound affects regulation of fatty acid metabolic process] which results in increased abundance of 9-tetradecenoic acid, in Mammary Glands, Animal (PMID 26115784)
- [the compound affects regulation of fatty acid metabolic process] which results in increased abundance of Arachidonic Acid, in Mammary Glands, Animal (PMID 26115784)
- [the compound affects regulation of fatty acid metabolic process] which results in increased abundance of eicosenoic acid, in Mammary Glands, Animal (PMID 26115784)
- [the compound affects regulation of fatty acid metabolic process] which results in increased abundance of Linoleic Acid, in Mammary Glands, Animal (PMID 26115784)
- [the compound affects regulation of fatty acid metabolic process] which results in increased abundance of Oleic Acid, in Mammary Glands, Animal (PMID 26115784)
- [the compound affects regulation of fatty acid metabolic process] which results in increased abundance of stearic acid, in Mammary Glands, Animal (PMID 26115784)
- [[Dietary Sucrose co-treated with the compound] affects regulation of lipid metabolic process] which results in increased abundance of Cholesterol, in Serum (PMID 32581811)
- [[Dietary Sucrose co-treated with the compound] affects regulation of lipid metabolic process] which results in increased abundance of Cholesterol, LDL, in Serum (PMID 32581811)
- [[Dietary Sucrose co-treated with the compound] affects regulation of lipid metabolic process] which results in increased abundance of Triglycerides, in Serum (PMID 32581811)
- nuciferine inhibits the reaction [[[Dietary Sucrose co-treated with the compound] affects regulation of lipid metabolic process] which results in increased abundance of Cholesterol], in Serum (PMID 32581811)
- nuciferine inhibits the reaction [[[Dietary Sucrose co-treated with the compound] affects regulation of lipid metabolic process] which results in increased abundance of Cholesterol, LDL], in Serum (PMID 32581811)
- nuciferine inhibits the reaction [[[Dietary Sucrose co-treated with the compound] affects regulation of lipid metabolic process] which results in increased abundance of Triglycerides], in Serum (PMID 32581811)
- [[Dietary Sucrose co-treated with the compound] affects response to oxidative stress] which results in increased abundance of Malondialdehyde, in Liver (PMID 32581811)
- nuciferine inhibits the reaction [[[Dietary Sucrose co-treated with the compound] affects response to oxidative stress] which results in increased abundance of Malondialdehyde], in Liver (PMID 32581811)

Compound: lard (MeSH C029310)
